Reactions recorded in ECMDB (Escherichia coli K-12 MG1655)

PG(16:0/16:0) + PE(18:1(9Z)/15:0) => Ethanolamine + CL(15:0cyclo/16:0/18:1(9Z)/16:0) (PW_R003977)
PG(18:1(9Z)/18:1(9Z)) + PE(16:0/15:0) => CL(15:0cyclo/16:0/18:1(9Z)/18:1(9Z)) + Ethanolamine (PW_R003978)
PG(15:0/16:1) + PE(15:0/19:iso) => CL(15:0cyclo/16:0/19:0cycv8c/15:0cyclo) + Ethanolamine (PW_R003979)
PG(16:0/16:0) + PE(15:0/19:iso) => Ethanolamine + CL(15:0cyclo/16:0/19:0cycv8c/16:0) (PW_R003980)
PE(19:iso/19:iso) + PG(15:0/16:1) => Ethanolamine + CL(15:0cyclo/16:0/19:0cycv8c/19:0cycv8c) (PW_R003981)
PS(19:iso/19:iso) + Hydrogen ion => PE(19:iso/19:iso) + Carbon dioxide (PW_R003982)
PE(15:0cyclo/14:0(3-OH)) + PG(15:0/16:1) => Ethanolamine + CL(15:0cyclo/16:1(9Z)/14:0/15:0cyclo) (PW_R003983)
PG(16:1(9Z)/16:1(9Z)) + PE(15:0cyclo/14:0(3-OH)) => Ethanolamine + CL(15:0cyclo/16:1(9Z)/14:0/16:1(9Z)) (PW_R003984)
PE(15:0cyclo/14:0(3-OH)) + PG(15:0/16:1) => Ethanolamine + CL(15:0cyclo/16:1(9Z)/15:0cyclo/14:0) (PW_R003985)
PG(16:1(9Z)/16:1(9Z)) + PE(15:0/15:0) => Ethanolamine + CL(15:0cyclo/16:1(9Z)/15:0cyclo/16:1(9Z)) (PW_R003986)
PE(15:0/17:0cycw7c) + PG(15:0/16:1) => Ethanolamine + CL(15:0cyclo/16:1(9Z)/15:0cyclo/17:0cycw7c) (PW_R003987)
PG(15:0/16:1) + PE(18:1(9Z)/15:0) => Ethanolamine + CL(15:0cyclo/16:1(9Z)/15:0cyclo/18:1(9Z)) (PW_R003988)
PE(15:0/19:iso) + PG(15:0/16:1) => Ethanolamine + CL(15:0cyclo/16:1(9Z)/15:0cyclo/19:0cycv8c) (PW_R003989)
PG(16:0/16:0) + PE(15:0/16:1(9Z)) => Ethanolamine + CL(15:0cyclo/16:1(9Z)/16:0/16:0) (PW_R003990)
PE(15:0/16:0) + PG(16:1(9Z)/16:1(9Z)) => Ethanolamine + CL(15:0cyclo/16:1(9Z)/16:0/16:1(9Z)) (PW_R003991)
PG(16:1(9Z)/16:1(9Z)) + PE(15:0cyclo/14:0(3-OH)) => Ethanolamine + CL(15:0cyclo/16:1(9Z)/16:1(9Z)/14:0) (PW_R003992)
PG(16:1(9Z)/16:1(9Z)) + PE(15:0/15:0) => Ethanolamine + CL(15:0cyclo/16:1(9Z)/16:1(9Z)/15:0cyclo) (PW_R003993)
PE(15:0/16:0) + PG(16:1(9Z)/16:1(9Z)) => Ethanolamine + CL(15:0cyclo/16:1(9Z)/16:1(9Z)/16:0) (PW_R003994)
PG(16:1(9Z)/16:1(9Z)) + PE(15:0/16:1(9Z)) => Ethanolamine + CL(15:0cyclo/16:1(9Z)/16:1(9Z)/16:1(9Z)) (PW_R003995)
PE(15:0/17:0cycw7c) + PG(16:1(9Z)/16:1(9Z)) => Ethanolamine + CL(15:0cyclo/16:1(9Z)/16:1(9Z)/17:0cycw7c) (PW_R003996)
PG(16:1(9Z)/16:1(9Z)) + PE(15:0/18:1(9Z)) => Ethanolamine + CL(15:0cyclo/16:1(9Z)/16:1(9Z)/18:1(9Z)) (PW_R003997)
PG(16:1(9Z)/16:1(9Z)) + PE(15:0/19:iso) => Ethanolamine + CL(15:0cyclo/16:1(9Z)/16:1(9Z)/19:0cycv8c) (PW_R003998)
PE(15:0/17:0cycw7c) + PG(15:0/16:1) => Ethanolamine + CL(15:0cyclo/16:1(9Z)/17:0cycw7c/15:0cyclo) (PW_R003999)
PG(16:1(9Z)/16:1(9Z)) + PE(15:0/17:0cycw7c) => Ethanolamine + CL(15:0cyclo/16:1(9Z)/17:0cycw7c/16:1(9Z)) (PW_R004000)
PE(17:0cycw7c/17:0cycw7c) + PG(15:0/16:1) => Ethanolamine + CL(15:0cyclo/16:1(9Z)/17:0cycw7c/17:0cycw7c) (PW_R004001)
PG(15:0/16:1) + PE(18:1(9Z)/15:0) => Ethanolamine + CL(15:0cyclo/16:1(9Z)/18:1(9Z)/15:0cyclo) (PW_R004002)
PE(18:1(9Z)/15:0) + PG(16:1(9Z)/16:1(9Z)) => CL(15:0cyclo/16:1(9Z)/18:1(9Z)/16:1(9Z)) + Ethanolamine (PW_R004003)
PG(18:1(9Z)/18:1(9Z)) + PE(16:0/15:0) => Ethanolamine + CL(15:0cyclo/16:1(9Z)/18:1(9Z)/18:1(9Z)) (PW_R004004)
PE(15:0/19:iso) + PG(15:0/16:1) => Ethanolamine + CL(15:0cyclo/16:1(9Z)/19:0cycv8c/15:0cyclo) (PW_R004005)
PG(16:1(9Z)/16:1(9Z)) + PE(15:0/19:iso) => Ethanolamine + CL(15:0cyclo/16:1(9Z)/19:0cycv8c/16:1(9Z)) (PW_R004006)
PE(19:iso/19:iso) + PG(15:0/16:1) => Ethanolamine + CL(15:0cyclo/16:1(9Z)/19:0cycv8c/19:0cycv8c) (PW_R004007)
PE(15:0/17:0cycw7c) + PG(14:0/14:0) => Ethanolamine + CL(15:0cyclo/17:0cycw7c/14:0/14:0) (PW_R004008)
PE(17:0cycw7c/17:0cycw7c) + PG(15:0cyclo/14:0(3-OH)) => Ethanolamine + CL(15:0cyclo/17:0cycw7c/14:0/17:0cycw7c) (PW_R004010)
PG(15:0/17:0cycw7c) + PE(15:0/17:0cycw7c) => Ethanolamine + CL(15:0cyclo/17:0cycw7c/15:0cyclo/17:0cycw7c) (PW_R004011)
PG(16:0/16:0) + PE(15:0/17:0cycw7c) => Ethanolamine + CL(15:0cyclo/17:0cycw7c/16:0/16:0) (PW_R004012)
PG(15:0/16:1) + PE(17:0cycw7c/17:0cycw7c) => Ethanolamine + CL(15:0cyclo/17:0cycw7c/16:0/17:0cycw7c) (PW_R004013)
PE(15:0/17:0cycw7c) + PG(16:1(9Z)/16:1(9Z)) => Ethanolamine + CL(15:0cyclo/17:0cycw7c/16:1(9Z)/16:1(9Z)) (PW_R004014)
PG(15:0/16:1) + PE(17:0cycw7c/17:0cycw7c) => Ethanolamine + CL(15:0cyclo/17:0cycw7c/16:1(9Z)/17:0cycw7c) (PW_R004015)
Carbon dioxide + Water => Carbamic acid
Ammonia + L-Glutamic acid + Adenosine triphosphate + Oxoglutaric acid + L-Glutamate <=> Phosphate + L-Glutamine + Adenosine diphosphate + ADP (PW_R002433)
2 L-Glutamic acid + NADP + 2 L-Glutamate => L-Glutamine + NADPH + Hydrogen ion + Oxoglutaric acid (PW_R002435)
a pimeloyl-[acp] methyl ester + Water => Methanol + a pimeloyl-[acp]
Palmityl-CoA + L-Carnitine <=> L-Palmitoylcarnitine + Coenzyme A (PW_R002466)
(S)-3-Hydroxyhexadecanoyl-CoA <=> (2E)-Hexadecenoyl-CoA + Water (PW_R002467)
(S)-3-Hydroxyhexadecanoyl-CoA + NAD <=> 3-Oxohexadecanoyl-CoA + NADH + Hydrogen ion (PW_R002468)
Palmitic acid + Adenosine triphosphate + Coenzyme A => Palmityl-CoA + Adenosine monophosphate + Pyrophosphate (PW_R002469)
(S)-3-Hydroxytetradecanoyl-CoA <=> (2E)-Tetradecenoyl-CoA + Water (PW_R002470)
(S)-3-Hydroxytetradecanoyl-CoA + NAD <=> 3-Oxotetradecanoyl-CoA + NADH + Hydrogen ion (PW_R002471)
(S)-3-Hydroxydodecanoyl-CoA + NAD <=> 3-Oxododecanoyl-CoA + NADH + Hydrogen ion (PW_R002472)
(S)-Hydroxydecanoyl-CoA <=> (2E)-Decenoyl-CoA + Water (PW_R002473)
(S)-Hydroxydecanoyl-CoA + NAD <=> 3-Oxodecanoyl-CoA + Hydrogen ion + NADH (PW_R002474)
(S)-Hydroxyoctanoyl-CoA <=> (2E)-Octenoyl-CoA + Water (PW_R002475)
(S)-Hydroxyoctanoyl-CoA + NAD <=> 3-Oxooctanoyl-CoA + Hydrogen ion + NADH (PW_R002476)
Hexanyl-CoA + electron-transfer flavoprotein => trans-2-Hexenoyl-CoA + Reduced electron-transfer flavoprotein (PW_R002477)
(S)-Hydroxyhexanoyl-CoA <=> trans-2-Hexenoyl-CoA + Water (PW_R002478)
(S)-Hydroxyhexanoyl-CoA + NAD <=> 3-Oxohexanoyl-CoA + NADH + Hydrogen ion (PW_R002479)
Butyryl-CoA + electron-transfer flavoprotein <=> Crotonoyl-CoA + Reduced electron-transfer flavoprotein (PW_R002480)
3-Hydroxybutyryl-CoA <=> Crotonoyl-CoA + Water (PW_R002481)
2 Acetyl-CoA <=> Acetoacetyl-CoA + Coenzyme A (PW_R002482)
Glutaryl-CoA => Crotonoyl-CoA + Carbon dioxide (PW_R002483)